RTL10
Organism: Homo sapiens
Identifier: Q7L3V2
Protein name: Protein Bop

Regulation collected from pathway and interaction resources:
Binding partners, no direction known: GPRASP2 [HINT, IntAct; PMID 33961781, 27107012]

Intercellular roles and location: intracellular